Caption: Schematic representation of the PI3K/PDK1/AGC signaling pathway underlying the different mechanism of AKT and other AGC substrates activation by PDK1. AGC substrates, here represented in light green, include the following kinases: S6K, SGK, PKC, RSK, and ROCK1.
Paper: 3-Phosphoinositide-Dependent protein Kinase-1 (PDK1) inhibitors: A review from patent literature. Elisa Barile, et al. Pharm Pat Anal. ;1(2):145-163. PMC4964979, Figure 2
Pathway figure: The PI3K/PDK1/AGC signaling pathway underlying the different mechanism of AKT and other AGC substrates activation by PDK1
